# Transferred to 1.14.13.111
EC 1.14.14.6
Class: Oxidoreductases > Acting on paired donors, with incorporation or reduction of molecular oxygen > With reduced flavin or flavoprotein as one donor, and incorporation of one atom of oxygen into the other donor

[Comment]
  Transferred entry: methanesulfonate monooxygenase. Now EC 1.14.13.111, methanesulfonate monooxygenase. Formerly thought to involve FMNH2 but now shown to use NADH.

[History]
  EC 1.14.14.6 created 2009, deleted 2010
